Avermectin B1a: biotransformation pathway (enviPath, EAWAG-SOIL)

Under aerobic conditions, avermectin B1a degrades primarily via hydroxylation or oxidation in the C-8a- position, resulting in formation of 8a-hydroxy-avermectin B1a (NOA 448112) and 8a-oxo-avermectin B1a (NOA 448111). At 20 °C, the maximum percentages were 13.4 to 15.7 % of AR for NOA 448112, and 9.1 to 10.3 % for NOA 488111. In one study, it was shown that 8a-hydroxy-avermectin B1a was present as an equilibrium between the hemiacetal ring and the corresponding ring-cleaved aldehyde form, total amount was 20.1 % of AR at ambient temperature. This distinction was not made by the analytical methods used in the other stud- ies. The primary products 8a-hydroxy-avermectin B1a and 8a-oxo-avermectin B1a further degrade via hy- droxylation in the C-4 position to 4,8a-dihydroxy-avermectin B1a (NOA 457464) and 8a-oxo-4-hydroxy- avermectin B1a (NOA 457465). At 20 °C, both compounds reached maximum levels of 9.9 % of AR. The deg- radation pathway is shown in Figure B.8.1.3-1. The maximum percentages of metabolites as presented above, represent the net amount resulting from si- multaneous formation and decline. From the Berkely-Madonna fits, the following "true" formation percent- ages were obtained: 23 and 30 % for NOA 448111 and NOA 448112 (from avermectin B1a), 58 % for NOA 457464 from NOA 448111) and 85 % for NOA 457465 (from NOA 448112). The PECS is calculated applying two methods, using (1) the apparent maximum level and (2) these "true" formation percentages (see Section B.8.3), the PECGW is calculated with the fitted formation percentages (see Section B.8.6.2). The formation of bound residues was 39.1 % of AR after incubation for 91 days at 20 °C and further increased to 44.1 % of AR after 196 days. Mineralisation accounted for 12.4 % of AR after 91 days and reached 27.6 % of AR in another study at the end of a 365-days incubation period.